(Cho)1 (FucNAc4N)1 (GalNAc)2 (Glc)1 (Rib-ol)1 (P)2 (PP-Und)1
KEGG glycan G13200

Properties:
  Composition: (Cho)1 (FucNAc4N)1 (GalNAc)2 (Glc)1 (Rib-ol)1 (P)2 (PP-Und)1

Pathways:
  Teichoic acid biosynthesis (map00552)

References:
  Denapaite D et al. Biosynthesis of teichoic acids in Streptococcus pneumoniae and closely related species: lessons from genomes. Microb Drug Resist 18:344-58 (2012) PMID:22432701
  Seo HS et al. A new model of pneumococcal lipoteichoic acid structure resolves biochemical, biosynthetic, and serologic inconsistencies of the current model. J Bacteriol 190:2379-87 (2008) PMID:18245291
  Hess N et al. Lipoteichoic acid deficiency permits normal growth but impairs virulence of Streptococcus pneumoniae. Nat Commun 8:2093 (2017) PMID:29233962
